A KEGG ortholog group

Reactions catalysed:
* 2,5-Dioxopentanoate + NADP+ + H2O <=> 2-Oxoglutarate + NADPH + H+ (R00264)

Pathways:
* Pentose and glucuronate interconversions (map00040)
* Ascorbate and aldarate metabolism (map00053)
* D-Amino acid metabolism (map00470)
* Metabolic pathways (map01100)

Modules:
* Hydroxyproline degradation, trans-4-hydroxy-L-proline => 2-oxoglutarate (M00948)

Functional classification:
* Enzymes > 1. Oxidoreductases > 1.2  Acting on the aldehyde or oxo group of donors > 1.2.1  With NAD+ or NADP+ as acceptor > 1.2.1.26  2,5-dioxovalerate dehydrogenase

Name of this ortholog: 2,5-dioxopentanoate dehydrogenase
KEGG ortholog K13877
Symbol: aldH
EC: 1.2.1.26

Genes in model organisms:
* Pseudomonas aeruginosa PAO1: PA1253, PA2217

Cross-references:
* GO: 0047533

References:
* Moore RA et al. Contribution of gene loss to the pathogenic evolution of Burkholderia pseudomallei and Burkholderia mallei. Infect Immun 72:4172-87 (2004) doi:10.1128/IAI.72.7.4172-4187.2004
* Watanabe S et al. Identification and characterization of L-arabonate dehydratase, L-2-keto-3-deoxyarabonate dehydratase, and L-arabinolactonase involved in an alternative pathway of L-arabinose metabolism. Novel evolutionary insight into sugar metabolism. J Biol Chem 281:33521-36 (2006) doi:10.1074/jbc.M606727200
* Aghaie A et al. New insights into the alternative D-glucarate degradation pathway. J Biol Chem 283:15638-46 (2008) doi:10.1074/jbc.M800487200
